SERTAD1: pathway-derived functional interactions
Reactome functional interaction network. Organism: Homo sapiens.

SERTAD1 is acted on by [expression control] NFYB, SRF.